RHEA:69931: inosine(out) + Na(+)(out) = inosine(in) + Na(+)(in)

Left side:
- inosine (outside): CHEBI:17596; formula C10H12N4O5, charge 0; SMILES OC[C@H]1O[C@@H](n2cnc3c(O)ncnc32)[C@H](O)[C@@H]1O
- Na(+) [sodium(1+)] (outside): CHEBI:29101; formula Na, charge 1; SMILES [Na+]
Right side:
- inosine (inside): CHEBI:17596; formula C10H12N4O5, charge 0; SMILES OC[C@H]1O[C@@H](n2cnc3c(O)ncnc32)[C@H](O)[C@@H]1O
- Na(+) [sodium(1+)] (inside): CHEBI:29101; formula Na, charge 1; SMILES [Na+]
Reaction SMILES (left to right): OC[C@H]1O[C@@H](N2C=NC3=C(O)N=CN=C32)[C@H](O)[C@@H]1O.[Na+]>>OC[C@H]1O[C@@H](N2C=NC3=C(O)N=CN=C32)[C@H](O)[C@@H]1O.[Na+]
Status: approved, transport across a membrane, chemically balanced.
Cross-references: Reactome R-HSA-109538.3; Reactome R-HSA-109539.3

Enzymes curated in Swiss-Prot (3 proteins, 3 organisms):
- Homo sapiens (Human): SLC28A2, Sodium/nucleoside cotransporter 2 (O43868; experimental; PMID:10087507, PMID:9435697)
- Rattus norvegicus (Rat): Slc28a2, Sodium/nucleoside cotransporter 2 (Q62773; experimental; PMID:7775409)
- Mus musculus (Mouse): Slc28a2, Sodium/nucleoside cotransporter 2 (O88627; by similarity)

Literature: PMID:10087507
